Organism: Rattus norvegicus

Receptors in cell-cell communication lists:
1. Tnfrsf4 (Tumor necrosis factor receptor superfamily member 4): listed by ConnectomeDB2025; PMID 12134113

Ligand: Tnfsf4
Protein name: Tumor necrosis factor ligand superfamily member 4